MNXR108645: 3,4-dihydroxyphenylacetaldehyde hydro-lyase (adding dopamine)

Reaction: (S)-norlaudanosoline + H(+) + H2O = 3,4-dihydroxyphenylacetaldehyde + dopamine
Mass and charge balanced.
Compounds:
- (S)-norlaudanosoline (MNXM1364803; chebi:28651), C16H17NO4, charge 0, SMILES OC1=C(O)C=C(C[C@@H]2NCCC3=CC(O)=C(O)C=C32)C=C1
- H(+) (MNXM1; mnx:PROTON), H, charge 1, SMILES [H+]
- H2O (WATER; mnx:WATER), H2O, charge 0, SMILES [H]O[H]
- 3,4-dihydroxyphenylacetaldehyde (MNXM1401; chebi:27978), C8H8O3, charge 0, SMILES O=CCC1=CC=C(O)C(O)=C1
- dopamine (MNXM205; chebi:59905), C8H12NO2, charge 1, SMILES [NH3+]CCC1=CC=C(O)C(O)=C1
EC numbers: 3.5.99.14 ((S)-norcoclaurine synthase); 4.2.1.78 (Transferred entry: 3.5.99.14)

The same reaction in each source database:
- KEGG R04084 (3,4-dihydroxyphenylacetaldehyde hydro-lyase (adding dopamine)): 3,4-Dihydroxyphenylacetaldehyde + Dopamine <=> (S)-Norlaudanosoline + H2O
- MetaCyc RXN-9980: dopamine + 3,4-dihydroxyphenylacetaldehyde => (S)-norlaudanosoline + H2O
- ModelSEED rxn02858 (3,4-Dihydroxyphenylacetaldehyde hydro-lyase (adding dopamine); R04084): Dopamine + Protocatechuatealdehyde = H2O + (S)-Norlaudanosoline
- VMH RE1927C: 3,4-Dihydroxyphenylacetaldehyde + Dopamine => Water + (R,S)-Norlaudanosoline
